Pyrimidine metabolism in an unnamed organism
Subsystem of Model Exported from COBRA Toolbox (BioModels MODEL2408040004), a genome-scale metabolic model of an unnamed organism. It holds 43 reactions and 18 genes.

1. PYRM34, EC 3.1.3.5
   H2O + 2'-Deoxycytidine 5'-monophosphate → Orthophosphate + Deoxycytidine  (cytoplasm)
   Genes: COBRAProtein260

2. PYRM35, EC 3.5.4.5
   H2O + Deoxycytidine → Ammonia + Deoxyuridine  (cytoplasm)
   Genes: COBRAProtein278

3. PYRM36, EC 2.4.2.2, 2.4.2.1
   Orthophosphate + Deoxyuridine ⇌ 2-Deoxy-D-ribose 1-phosphate + Uracil  (cytoplasm)

4. PYRM48, EC 2.4.2.2
   2-Deoxy-D-ribose 1-phosphate + Cytosine ⇌ Orthophosphate + Cytidine  (cytoplasm)
   Genes: COBRAProtein279

5. PYRM30, EC 2.7.1.48
   Adenosine 5'-triphosphate + Cytidine → Adenosine 5'-diphosphate + Cytidine-5'-monophosphate  (cytoplasm)
   Genes: COBRAProtein275

6. PYRM8, EC 2.7.4.22
   Adenosine 5'-triphosphate + Uridine 5'-monophosphate ⇌ Adenosine 5'-diphosphate + Uridine 5'-diphosphate  (cytoplasm)
   Genes: COBRAProtein267

7. PYRM12, EC 2.7.4.25
   Adenosine 5'-triphosphate + Cytidine-5'-monophosphate ⇌ Adenosine 5'-diphosphate + Cytidine 5'-diphosphate  (cytoplasm)
   Genes: COBRAProtein269

8. PYRM13, EC 3.5.4.13
   Adenosine 5'-triphosphate + Cytidine 5'-diphosphate ⇌ Adenosine 5'-diphosphate + Cytidine 5'-triphosphate  (cytoplasm)
   Note: Need to check

9. PYRM16, EC 2.7.4.25
   Adenosine 5'-triphosphate + 2'-Deoxycytidine 5'-monophosphate ⇌ Adenosine 5'-diphosphate + 2'-Deoxycytidine 5'-diphosphate  (cytoplasm)
   Genes: COBRAProtein269

10. PYRM20, EC 2.7.4.9
   Adenosine 5'-diphosphate + 2'-Deoxyuridine 5'-diphosphate ⇌ Adenosine 5'-triphosphate + 2'-Deoxyuridine 5'-phosphate  (cytoplasm)
   Genes: COBRAProtein272

11. PYRM1, EC 6.3.5.5
   2 Adenosine 5'-triphosphate + H2O + L-Glutamine + Bicarbonate → 2 Adenosine 5'-diphosphate + Orthophosphate + L-Glutamate + Carbamoyl phosphate  (cytoplasm)

12. PYRM24, EC 2.7.4.9
   Adenosine 5'-triphosphate + Deoxythymidine 5'-phosphate ⇌ Adenosine 5'-diphosphate + Deoxythymidine 5'-diphosphate  (cytoplasm)
   Genes: COBRAProtein272

13. PYRM39, EC 2.7.4.6
   Adenosine 5'-triphosphate + Uridine 5'-diphosphate ⇌ Adenosine 5'-diphosphate + Uridine 5'-triphosphate  (cytoplasm)
   Note: Need to check

14. PYRM49, EC 2.7.4.6
   Adenosine 5'-triphosphate + 2'-Deoxycytidine 5'-diphosphate ⇌ Adenosine 5'-diphosphate + 2'-Deoxycytidine 5'-triphosphate  (cytoplasm)

15. PYRM18, EC 3.5.4.13
   H2O + 2'-Deoxycytidine 5'-triphosphate → Ammonia + 2'-Deoxyuridine 5'-triphosphate  (cytoplasm)
   Genes: COBRAProtein268

16. PYRM19, EC 3.6.1.23
   H2O + 2'-Deoxyuridine 5'-triphosphate → Pyrophosphate + 2'-Deoxyuridine 5'-phosphate  (cytoplasm)

17. PYRM23, EC 2.1.1.45
   5,10-Methylenetetrahydrofolate + 2'-Deoxyuridine 5'-phosphate ⇌ Deoxythymidine 5'-phosphate + Dihydrofolate  (cytoplasm)
   Genes: COBRAProtein273

18. PYRM42, EC 3.1.3.5
   Orthophosphate + Thymidine ⇌ H2O + Deoxythymidine 5'-phosphate  (cytoplasm)
   Genes: COBRAProtein260

19. PYRM38, EC 3.1.3.5
   H2O + 2'-Deoxyuridine 5'-phosphate → Orthophosphate + Deoxyuridine  (cytoplasm)
   Genes: COBRAProtein260

20. PYRM9, EC 6.3.4.2
   Adenosine 5'-triphosphate + Ammonia + Uridine 5'-triphosphate → Adenosine 5'-diphosphate + Orthophosphate + Cytidine 5'-triphosphate  (cytoplasm)
   Genes: COBRAProtein122

21. PYRM11, EC 3.5.4.13
   H2O + Cytidine 5'-triphosphate → Ammonia + Uridine 5'-triphosphate  (cytoplasm)
   Genes: COBRAProtein268

22. PYRM10, EC 6.3.4.2
   Adenosine 5'-triphosphate + H2O + L-Glutamine + Uridine 5'-triphosphate → Adenosine 5'-diphosphate + Orthophosphate + L-Glutamate + Cytidine 5'-triphosphate  (cytoplasm)
   Genes: COBRAProtein122

23. PYRM14, EC 1.1.98.6
   Formate + Cytidine 5'-triphosphate → H2O + Carbon dioxide + 2'-Deoxycytidine 5'-triphosphate  (cytoplasm)

24. PYRM17, EC 1.1.98.6
   Formate + Uridine 5'-triphosphate → H2O + Carbon dioxide + 2'-Deoxyuridine 5'-triphosphate  (cytoplasm)

25. PYRM25, EC 2.1.1.45
   H2O + Uridine 5'-triphosphate → 3 Hydron + Pyrophosphate + Uridine 5'-monophosphate  (cytoplasm)
   Genes: COBRAProtein274

26. PYRM5, EC 1.3.1.14
   NAD+ + S-Dihydroorotate ⇌ Hydron + NADH + Orotate  (cytoplasm)

27. PYRM43, EC 1.3.1.1
   Hydron + NADPH + Uracil → NADP+ + dihydrouracil  (cytoplasm)
   Genes: COBRAProtein263

28. PYRM6, EC 2.4.2.10
   5-Phospho-alpha-D-ribose 1-diphosphate + Orotate → Pyrophosphate + Orotidine 5'-phosphate  (cytoplasm)
   Genes: COBRAProtein265

29. PYRM7, EC 4.1.1.23
   Orotidine 5'-phosphate → Carbon dioxide + Uridine 5'-monophosphate  (cytoplasm)
   Genes: COBRAProtein266

30. PYRM26, EC 3.1.3.5
   H2O + Uridine 5'-monophosphate → Orthophosphate + Uridine  (cytoplasm)
   Genes: COBRAProtein260

31. PYRM27, EC 2.7.1.48
   Adenosine 5'-triphosphate + Uridine → Adenosine 5'-diphosphate + Uridine 5'-monophosphate  (cytoplasm)
   Genes: COBRAProtein275

32. PYRM28, EC 2.4.2.9
   5-Phospho-alpha-D-ribose 1-diphosphate + Uracil ⇌ Pyrophosphate + Uridine 5'-monophosphate  (cytoplasm)

33. PYRM41, EC 2.7.4.6
   Orthophosphate + Uridine → D-Ribose 1-phosphate + Uracil  (cytoplasm)
   Genes: COBRAProtein279

34. PYRM2, EC 2.1.3.2
   L-Aspartate + Carbamoyl phosphate → Orthophosphate + N-Carbamoyl-L-aspartate  (cytoplasm)
   Genes: COBRAProtein261

35. PYRM3, EC 3.5.2.3
   N-Carbamoyl-L-aspartate → H2O + S-Dihydroorotate  (cytoplasm)
   Genes: COBRAProtein262

36. PYRM51, EC 2.7.4.6
   Adenosine 5'-triphosphate + 2'-Deoxyuridine 5'-diphosphate → Adenosine 5'-diphosphate + 2'-Deoxyuridine 5'-triphosphate  (cytoplasm) Closed in the default model.

37. PYRM15, EC 1.17.4.1
   Reduced thioredoxin + Cytidine 5'-diphosphate → H2O + Oxidized thioredoxin + 2'-Deoxycytidine 5'-diphosphate  (cytoplasm)
   Genes: COBRAProtein251

38. PYRM21, EC 1.17.4.1
   Uridine 5'-diphosphate + Reduced thioredoxin → H2O + Oxidized thioredoxin + 2'-Deoxyuridine 5'-diphosphate  (cytoplasm)
   Genes: COBRAProtein251

39. PYRM29, EC 3.1.3.5
   H2O + Cytidine-5'-monophosphate → Orthophosphate + Cytidine  (cytoplasm)
   Genes: COBRAProtein260

40. PYRM32, EC 3.5.4.5
   H2O + Cytidine → Ammonia + Uridine  (cytoplasm)
   Genes: COBRAProtein278

41. PYRM40, EC 2.7.1.48
   Guanosine 5'-triphosphate + Cytidine → Guanosine 5'-diphosphate + Cytidine-5'-monophosphate  (cytoplasm)
   Genes: COBRAProtein275

42. PYRM37, EC 3.5.4.5
   Orthophosphate + Thymidine → 2-Deoxy-D-ribose 1-phosphate + thymine  (cytoplasm)
   Genes: COBRAProtein279

43. PYRM45, EC 3.5.1.6
   H2O + N-Carbamoyl-beta-alanine → Carbon dioxide + Ammonia + beta-Alanine  (cytoplasm)
   Genes: COBRAProtein281

Genes: COBRAProtein261, COBRAProtein262, COBRAProtein265, COBRAProtein266, COBRAProtein267, COBRAProtein122, COBRAProtein268, COBRAProtein269, COBRAProtein251, COBRAProtein272, COBRAProtein273, COBRAProtein274, COBRAProtein260, COBRAProtein275, COBRAProtein278, COBRAProtein279, COBRAProtein263, COBRAProtein281